Pathway figure: Feline restriction factors and FIV counteraction mechanisms
Paper: Feline APOBEC3s, Barriers to Cross-Species Transmission of FIV?. Zeli Zhang, et al. Viruses. 2018 Apr;10(4):186. PMC5923480, F2
Candidate Homo sapiens genes, from OCR of the figure and alias matching: CXCR4, SERINC3, SAMHD1

Caption: Feline restriction factors and FIV counteraction mechanisms. In the absence of viral antagonists, several cellular proteins called restriction factors inhibit different stages of viral replication cycle. Monkey tripartite motif-containing protein 5α (TRIM5α) interacts with FIV capsid and inhibits an early infection step. Felines expresses a truncated TRIM5 gene that appears to have no antiretroviral activity, while the artificial fusion protein of feline TRIM5 with feline cyclophilin A (CYPA) displays potential inhibition against FIV. Feline apolipoprotein B mRNA-editing enzyme, catalytic polypeptide-like 3 (APOBEC3) induce hypermutations of FIV genomes by its cytidine deamination activity. It is still unknown whether feline expresses serine incorporator protein 3/5 (SERINC3/5) and whether they contain antiviral activity. Cats have mutation in the MxB genes resulting in a very short transcript not encoding a functional protein. Feline tetherin prevents FIV release from cell surface. The restriction factors are counteracted by FIV encoded proteins. FIV Vif interacts with feline APOBEC3s and induces their degradation by the proteasome pathway. FIV Env counteracts the restriction of tetherin.
